Reaction: 1-18:0-2-lysophosphatidylcholine (MNXM1091651) + Triacylglycerol (16:0/16:0/18:3(6Z,9Z,12Z)) (MNXM1094175) = Phosphatidylcholine(18:0/18:3(6Z,9Z,12Z)) (MNXM1093754) + 1,2-dihexadecanoyl-sn-glycerol (MNXM3132)
Not balanced or not checked.
Compounds:
- 1-18:0-2-lysophosphatidylcholine (MNXM1091651; biggM:1agpc180)
- Triacylglycerol (16:0/16:0/18:3(6Z,9Z,12Z)) (MNXM1094175; biggM:tag160160183n6)
- Phosphatidylcholine(18:0/18:3(6Z,9Z,12Z)) (MNXM1093754; biggM:pc180183n6)
- 1,2-dihexadecanoyl-sn-glycerol (MNXM3132; chebi:82929), C35H68O5, charge 0, SMILES CCCCCCCCCCCCCCCC(=O)OC[C@H](CO)OC(=O)CCCCCCCCCCCCCCC

The same reaction in each source database:
- BiGG: 1-18:0-2-lysophosphatidylcholine + Triacylglycerol (16:0/16:0/18:3(6Z,9Z,12Z)) = 1,2-Diacyl-sn-glycerol (dihexadecanoyl, n-C16:0) + Phosphatidylcholine(18:0/18:3(6Z,9Z,12Z))

Names: Phospholipid: diacylglycerol acyltransferase (16:0/16:0/18:3(6Z,9Z,12Z))

Source identifiers: BiGG PLDAGAT_PALM_PALM_GLNA_PC_4_c
MetaNetX MNXR162047
